N-(1,2,3,4-tetrahydro-1-naphthyl)-4-nitroaniline
Homo sapiens, Comparative Toxicogenomics Database, MeSH C524978

N-(1,2,3,4-tetrahydro-1-naphthyl)-4-nitroaniline results in decreased activity of protein:
- CHRNA7 (PMID 17873105)

Interactions in context:
- N-(1,2,3,4-tetrahydro-1-naphthyl)-4-nitroaniline results in decreased activity of [CHRNA4 protein binds to CHRNB2 protein] (PMID 17873105)
